Candidate Homo sapiens genes, from OCR of the figure and alias matching: WDTC1

Caption: Schematic diagram of cerebral metabolism. Schematic illustration of cerebral intermediary metabolism is shown with a focus on the glycolytic pathway and its relation to glycerol, glycerophospholipids, and the citric acid cycle. Abbreviations: α-KG α-ketoglutarate, DHAP dihydroxyacetone-phosphate, F-1,6-DP fructose-1,6-diphosphate, FFA free fatty acid, G-3-P glycerol-3-phosphate, GA-3P glyceraldehyde-3-phosphate. Underscored metabolites are obtained at the bedside with enzymatic techniques.
Paper: Design paper of the “Blood pressure targets in post-resuscitation care and bedside monitoring of cerebral energy state: a randomized clinical trial”. Simon Mölström, et al. Trials. 2019;20:344. PMC6558732, Fig. 1
Pathway figure: Schematic diagram of cerebral metabolism
